Definition of the Metagenomic Profile of Ocean Water Samples From the Gulf of Mexico Based on Comparison With Reference Samples From Sites Worldwide
Definition of the Metagenomic Profile of Ocean Water Samples From the Gulf of Mexico Based on Comparison With Reference Samples From Sites Worldwide. Antonio Loza, et al. Front Microbiol. 2021;12:781497. PMC8846951, F6

Benzoyl-coenzyme A metabolism. (A) Reconstruction of the anaerobic degradation of phenolic compounds via the benzoyl-coenzyme A pathway. Significantly represented enzymes are shown in red, the enzymes represented equally in the reference and in the A04_AAIW metagenome are shown in pink, and the enzymes that are better represented in the reference metagenomes are shown in gray. The key enzymes related to benzoyl-coenzyme A are shown blue. Pink circles represent the compounds found in the KEGG aminobenzoate pathway, and brown circles represent those of the benzoate pathway. (B) Metabolic network reconstruction of the anaerobic conversion of benzoyl-coenzyme A. The significant enzymes are shown in red; the enzymes represented equally in the reference and the A04_AAIW metagenome are shown in pink, and the enzymes that are better represented in the reference metagenomes are shown in gray. A group of enzymes annotated in the reference and A04_AAIW (purple circles) with EC numbers “. -” are presented. One enzyme annotated only in the reference yellow circle and another annotated only in the Gulf metagenome (blue circle) are also shown (the EC list is included in ).
